exo-1-acetamidopyrrolizidine biosynthetic gene cluster (FunBGCs FBGC00085)

Organism: Atkinsonella hypoxylon B4728
Core enzymes: none

Genes, in cluster order
- lolF (AHJ80941.1; 540 aa, -): FAD-dependent monooxygenase LolF
- lolC (AHJ80942.1; 467 aa, +): PLP-containing enzyme LolC
- lolD (AHJ80943.1; 414 aa, +): ornithine decarboxylase LolD
- lolA (AHJ80944.1; 212 aa, +): aspartate kinase-like protein LolA
- lolU (AHJ80945.1; 494 aa, -): transcription factor LolU
- lolT (AHJ80946.1; 461 aa, -): PLP-containing enzyme LolT
- lolE (AHJ80947.1; 256 aa, +): 2OG-Fe(II)-dependent dioxygenase LolE

References: PMID 24374065, doi:10.1016/j.phytochem.2013.11.015